MNXR205169: reaction in the MetaNetX namespace

Reaction: Phytoceramide-Pool + NADP(+) + H2O = dihydroceramide + O2 + NADPH
Not balanced or not checked.

The same reaction in each source database:
- VMH HMR_0715: O2 + h + Nicotinamide adenine dinucleotide phosphate - reduced + dihydroceramide => Water + Nicotinamide adenine dinucleotide phosphate + Phytoceramide-Pool
